Regulon: GlnR regulon
Species: Staphylococcus carnosus subsp. carnosus TM300
Database: RegPrecise 3
Biological process: Nitrogen assimilation
Effector: Feedback-inhibited GlnA, glutamine synthetase
Regulator family: MerR
Regulator locus tag: Sca_0958
Regulog: GlnR - Staphylococcaceae
Regulator type: Transcription factor
Regulation mode: repressor
Size: 2 genes in 1 operons
Method: comparative genomics reconstruction; positions are relative to the first gene's start codon

Regulated operons:
Operon glnR-glnA
  Site: ATGTCAGAAAACCTTACAT at -85 (score 5.9)
  glnR (Sca_0958): HTH-type transcriptional regulator GlnR
  glnA (Sca_0957): glutamine synthetase
